MNXR146419: sucrose glucohydrolase

Reaction: sucrose + H2O = D-fructose + D-glucose
Mass and charge balanced.
EC numbers: 3.2.1.10 (oligo-1,6-glucosidase); 3.2.1.20 (alpha-glucosidase); 3.2.1.26 (beta-fructofuranosidase); 3.2.1.48 (sucrose alpha-glucosidase)

The same reaction in each source database:
- KEGG R00801 (sucrose glucohydrolase): Sucrose + H2O <=> D-Fructose + D-Glucose
- KEGG R06087: Sucrose + H2O <=> D-Fructose + D-Glucose
- ModelSEED rxn00575 (sucrose glucohydrolase; Invertase 2; R00801; alpha-D-Glucoside glucohydrolase; alpha-glucosidase; alpha-glucoside glucohydrolase; sucrose hydrolyzing enxyme; sucrose hydrolyzing enzyme): H2O + Sucrose = D-Glucose + D-Fructose
- ModelSEED rxn30434 (sucrose hydrolyzing enxyme, extracellular; Invertase 2; SUCRe; alpha-D-Glucoside glucohydrolase; alpha-glucosidase; alpha-glucoside glucohydrolase; sucrose glucohydrolase; sucrose hydrolyzing enxyme; sucrose hydrolyzing enzyme): H2O + Sucrose = D-Glucose + D-Fructose
- ModelSEED rxn33104 (sucrose glucohydrolase; Invertase 2; alpha-D-Glucoside glucohydrolase; alpha-glucosidase; alpha-glucoside glucohydrolase; rxn603_v; sucrose hydrolyzing enxyme; sucrose hydrolyzing enzyme): H2O + Sucrose = D-Glucose + D-Fructose
